Flavonoid Synthesis by Deinococcus sp. 43 Isolated from the Ginkgo Rhizosphere
Flavonoid Synthesis by Deinococcus sp. 43 Isolated from the Ginkgo Rhizosphere. Jin Zhou, et al. Microorganisms. 2023 Jul;11(7):1848. PMC10386165, F4

Remodeling of the flavonoid metabolism pathway in Deinococcus sp. 43. Genes annotated in the Deinococcus sp. 43 genome are shown in bold green text; genes unannotated in the Deinococcus sp. 43 genome are shown in bold black text; the flavonoids identified in the metabolite detection are shown in colored boxes; the quadrangular box represents a specific substance, while the circular box represents a class of flavonoids. Different colored boxes represent different flavonoids. Catalytic enzyme genes of the flavonoid metabolism pathway are present.
